Organism: Escherichia coli (strain 55989 / EAEC)

Sub-pathway: AMP from ADP
Step 1 of 1: Adenylate kinase, gene adk (EC55989_0487), UniProt B7L799, EC 2.7.4.3
  AMP + ATP = 2 ADP [RHEA:12973]
  Location: Cytoplasm
  Evidence for the pathway: by sequence model

Sub-pathway: AMP from adenine
Step 1 of 1: Adenine phosphoribosyltransferase, gene apt (EC55989_0482), UniProt B7L794, EC 2.4.2.7
  AMP + diphosphate = 5-phospho-alpha-D-ribose 1-diphosphate + adenine [RHEA:16609]
  Location: Cytoplasm
  Evidence for the pathway: by sequence model

Pathway: AMP biosynthesis via salvage pathway (purine metabolism) in Escherichia coli (strain 55989 / EAEC).
